Dock3-Elmo-RhoG complex
Mus musculus, CORUM

Functions: regulation of brain-derived neurotrophic factor receptor signaling pathway; regulation of neurotrophin TRK receptor signaling pathway
Cell line: PC12 cells
Purification: pull down
Reference: PMID 22734669

Subunits (3):
- Rhog (ras homolog family member G): Rho-related GTP-binding protein RhoG 
- Elmo1 (engulfment and cell motility 1): Engulfment and cell motility protein 1 
- Dock3 (dedicator of cyto-kinesis 3): Dedicator of cytokinesis protein 3
